sigmar1 (ZFIN:ZDB-GENE-040426-1006)
Organism: Danio rerio
Type: Gene Ontology causal activity model

Annotated activities:
- sigmar1 acts causally upstream of or within response to wounding [mutant phenotype: PMID 25666889]